Phenylalanine, tyrosine and tryptophan biosynthesis in Thermotoga sp. RQ7
Subsystem of Gautam2020-Metabolic network of Thermotoga sp. Strain RQ7 (BioModels BIOMD0000001092), a genome-scale metabolic model of Thermotoga sp. RQ7. It holds 19 reactions and 18 genes.
The model assigns no subsystems; reactions are grouped by the KEGG pathway of their KEGG reaction, so a group may be only a fragment of its pathway.

- 2_Oxoglutarate + L-Phenylalanine ⇌ L-Glutamate + Phenylpyruvate in the cytosol. Phenylalanine transaminase (EC 2.6.1.57, 2.6.1.5, 2.6.1.9, 2.6.1.1), encoded by TRQ7_RS08970 or TRQ7_RS05770 or TRQ7_RS07945 or TRQ7_RS08530.
- 2_Oxoglutarate + L-Tyrosine ⇌ 3-(4-Hydroxyphenyl)pyruvate + L-Glutamate in the cytosol. Tyrosine transaminase (EC 2.6.1.57, 2.6.1.5, 2.6.1.9, 2.6.1.1), encoded by TRQ7_RS08970 or TRQ7_RS05770 or TRQ7_RS07945 or TRQ7_RS08530.
- D Erythrose4 phosphate + H2O + Phosphoenolpyruvate → 2-Dehydro-3-deoxy-D-arabino-heptonate 7-phosphate + Phosphate in the cytosol. 3-deoxy-D-arabino-heptulosonate 7-phosphate synthetase (EC 2.5.1.54), encoded by TRQ7_RS03085.
- 2-Dehydro-3-deoxy-D-arabino-heptonate 7-phosphate → 3-Dehydroquinate + Phosphate in the cytosol. 3-dehydroquinate synthase/3-dehydroquinate dehydratase (EC 4.2.3.4), encoded by TRQ7_RS03060.
- 3-Dehydroquinate ⇌ 3-Dehydroshikimate + H2O in the cytosol. 3-dehydroquinate dehydratase, irreversible (EC 4.2.1.10), encoded by TRQ7_RS03055.
- 3-Dehydroshikimate + H + NADPH ⇌ NADP + Shikimate in the cytosol. Shikimate dehydrogenase (EC 1.1.1.25, 1.1.1.282), encoded by TRQ7_RS03070.
- ATP + Shikimate → ADP + H + Shikimate 5-phosphate in the cytosol. Shikimate kinase (EC 2.7.1.71), encoded by TRQ7_RS03060.
- Phosphoenolpyruvate + Shikimate 5-phosphate ⇌ 5-O-(1-Carboxyvinyl)-3-phosphoshikimate + Phosphate in the cytosol. 3-phosphoshikimate 1-carboxyvinyltransferase (EC 2.5.1.19), encoded by TRQ7_RS03075.
- 5-O-(1-Carboxyvinyl)-3-phosphoshikimate → Chorismate + Phosphate in the cytosol. Chorismate synthase (EC 4.2.3.5), encoded by TRQ7_RS03065.
- Chorismate + L-Glutamine → Anthranilate + L-Glutamate + H + Pyruvate in the cytosol. Anthranilate synthase (EC 4.1.3.27), encoded by TRQ7_RS04200 or TRQ7_RS04205.
- Anthranilate + 5-Phospho-alpha-D-ribose 1-diphosphate → Diphosphate + N-(5-Phospho-D-ribosyl)anthranilate in the cytosol. Anthranilate phosphoribosyltransferase (EC 2.4.2.18), encoded by TRQ7_RS04205.
- N-(5-Phospho-D-ribosyl)anthranilate ⇌ 1-(2-Carboxyphenylamino)-1-deoxy-D-ribulose 5-phosphate in the cytosol. Phosphoribosylanthranilate isomerase (irreversible) (EC 5.3.1.24), encoded by TRQ7_RS04215.
- 1-(2-Carboxyphenylamino)-1-deoxy-D-ribulose 5-phosphate + H → C'-(3-Indolyl)-glycerol 3-phosphate + CO2 + H2O in the cytosol. Indole-3-glycerol-phosphate synthase (EC 4.1.1.48), encoded by TRQ7_RS04210.
- C'-(3-Indolyl)-glycerol 3-phosphate → Glyceraldehyde3_phosphate + Indole in the cytosol. Tryptophan synthase (indoleglycerol phosphate) (EC 4.1.2.8, 4.2.1.20), encoded by TRQ7_RS04225.
- C'-(3-Indolyl)-glycerol 3-phosphate + L-Serine ⇌ Glyceraldehyde3_phosphate + H2O + L-Tryptophan in the cytosol. Tryptophan synthase (indoleglycerol phosphate) (EC 4.2.1.20), encoded by TRQ7_RS04220 and TRQ7_RS04225.
- Indole + L-Serine → H2O + L-Tryptophan in the cytosol. Tryptophan synthase (indole) (EC 4.2.1.122, 4.2.1.20), encoded by TRQ7_RS04220.
- Chorismate ⇌ Prephenate in the cytosol. Chorismate mutase (EC 5.4.99.5), encoded by TRQ7_RS04130.
- H + Prephenate → CO2 + H2O + Phenylpyruvate in the cytosol. Prephenate dehydratase (EC 4.2.1.91, 4.2.1.51), encoded by TRQ7_RS04130.
- NAD + Prephenate → 3-(4-Hydroxyphenyl)pyruvate + CO2 + NADH; Nicotinamide adenine dinucleotide - reduced in the cytosol. Prephenate dehydrogenase (EC 1.3.1.12), encoded by TRQ7_RS03080.

Genes: TRQ7_RS04130, TRQ7_RS03080, TRQ7_RS04220, TRQ7_RS04225, TRQ7_RS04210, TRQ7_RS04215, TRQ7_RS04205, TRQ7_RS04200, TRQ7_RS08970, TRQ7_RS05770, TRQ7_RS07945, TRQ7_RS08530, TRQ7_RS03085, TRQ7_RS03060, TRQ7_RS03055, TRQ7_RS03070, TRQ7_RS03075, TRQ7_RS03065